Circular RNAs: Emerging Regulators of the Major Signaling Pathways Involved in Cancer Progression
Circular RNAs: Emerging Regulators of the Major Signaling Pathways Involved in Cancer Progression. Maria Papatsirou, et al. Cancers (Basel). 2021 Jun;13(11):2744. PMC8198587, F3

A proposed mode of action of circ-MYO10 regarding the regulation of the WNT/β-catenin pathway in osteosarcoma. circ-MYO10 sponges miR-370-3p, and, therefore, the levels of the latter are not sufficient for reducing the expression of RUVBL1. Then, RUVBL1 is transferred to the nucleus, where it interacts with β-catenin and KAT5 and forms a complex that is recruited to the promoter region of MYC. This interaction leads to increased acetylation of H4K16 and expression of WNT-targeted genes, including MYC. Consequently, enhanced osteosarcoma cell proliferation, epithelial to mesenchymal transition (EMT), and metastasis are attained. The red “reverse tau” symbol (⊥) indicates attenuation of expression, while the parallel black lines (//) indicate the inhibition of an effect. Vertical green and red arrows indicate increased or decreased expression levels, respectively. Vertical yellow arrows denote the increased rate of an event, and blue arrows indicate the sequence of events.

Possible Homo sapiens genes, matched automatically to the figure's text: LRP6, LRP5, KAT5, RUVBL1, CTNNB1, LEF1
Possible Mus musculus genes, matched automatically to the figure's text: Lrp6, Lrp5, Kat5, Ruvbl1, Ctnnb1, Lef1
